FGF1 (fibroblast growth factor 1 (acidic))
Signalling relations curated in SPIKE. Organism: Homo sapiens.

- Member of: FGF (family)
- Interacts with: CSNK2A2 (IP) [PMID 16189514]; HSPA9 (IP) [PMID 16189514]; CSNK2B (IP) [PMID 16713569]; CK2 (Y2H) [PMID 12396231]; FGFBP1 (IP) [PMID 16713569]; S100A13 (IP) [PMID 16189514]; FGFR1 (IP) [PMID 16189514]; FGFR3 (Y2H) [PMID 14732692, 17145710]; FGFR2 (Y2H) [PMID 10618369, 17145710]